Phosphoproteins / Other

Organism: Bacillus subtilis 168
Source: SubtiWiki functional category

Parent categories: Groups of genes > Phosphoproteins

Genes and their functions:
- sacT (BSU_38070): regulation of sucrose utilization
